# hsa-miR-511-3p

Organism: Mus musculus
Source: miRTarBase
Content: experimentally tested microRNA to target interactions; genes are those of the organism named

Weak evidence from HITS-CLIP聽, PMID 24038734 (1):
Hps3
